Possible Homo sapiens genes, matched automatically to the figure's text: AR, EGF, IGF1, TGFA

Caption: Illustrations of the 5 α-reductase action and the pathway of androgen action on target gene expression. 5α-reductases (5αRD) converts testosterone (T) to dihydrotestosterone (DHT) in the cell (top panel). Both T and DHT bind to androgen receptor (AR), resulting in a conformational change in AR and translocation of the receptor complex to nucleus. This complex interacts with androgen response element (ARE) on the target gene, and induces gene expression in concert with coregulators (SRC1, CBP, SRA), transcription factors (TF) and the general transcription complex. The function of AR can be activated or modified by non-ligand factors such as growth factors.
Paper: 5α-Reductase Isozymes in the Prostate. Yuan-Shan Zhu, et al. J Med Sci. ;25(1):1-12. PMC2386416, Fig. 1
Pathway figure: Illustrations of the 5 Alpha-reductase action and the pathway of androgen action on target gene expression
